Pathway figure: Signalling events activating PKB/Akt and cellular functions regulated by PKB/Akt
Paper: PI3K-PKB/Akt Pathway. Brian A. Hemmings, et al. Cold Spring Harb Perspect Biol. 2012 Sep;4(9):a011189. PMC3428770, F2
Text mining of the figure suggests these Homo sapiens genes: PDK1, JAK1, GAB1, ILK, GAB2, PTEN, SYK, TSC1, TSC2, RAF1, TBC1D4, CDC37, HTT, EIF4E, XIAP, TBK1, AR, BAD, MDM2, WNK1
